Alkanal,reduced-FMN:oxygen oxidoreductase (1-hydroxylating, luminescing)
KEGG reaction R03536

## Equation
Reduced FMN + Aldehyde + Oxygen <=> Carboxylate + hn + FMN + H2O
